Source: MetaCyc pathway diagram

Processes:
1. 2 pyruvate + H+ => (S)-2-acetolactate + CO2
   catalysed by: Als; acetolactate synthase / acetohydroxybutanoate synthase (IlvH, IlvI) (needs or is activated by FAD, thiamine diphosphate, Mg2+) (inhibited by leu, val, sulfometuron methyl, ile); AHAS (IlvB, IlvH) (needs or is activated by thiamine diphosphate, FAD) (inhibited by 3-methyl-2-oxobutanoate, leu, (2R)-2,3-dihydroxy-3-methylbutanoate, val, ile); AHAS (IlvM, IlvG) (needs or is activated by thiamine diphosphate, FAD) (inhibited by glyoxylate, sulfometuron methyl); AHASI (IlvN, IlvB) (needs or is activated by FAD, thiamine diphosphate, Mg2+) (inhibited by leu, 2-oxobutanoate, val); BudB; acetohydroxy-acid synthase (IlvB, IlvN) (needs or is activated by a flavin, thiamine diphosphate, Mg2+) (inhibited by val, ile)
2. (S)-2-acetolactate + NADPH + H+ => NADP+ + (2R)-2,3-dihydroxy-3-methylbutanoate
3. (2R)-2,3-dihydroxy-3-methylbutanoate => H2O + 3-methyl-2-oxobutanoate
   catalysed by: IlvD (needs or is activated by a [4Fe-4S] iron-sulfur cluster) (inhibited by p-chloromercuribenzoate, NaF); IlvD (needs or is activated by Co2+, Ni2+, Mg2+, Mn2+, Fe2+, an iron-sulfur cluster) (inhibited by O2, Cu2+, hydrogen cyanide); IlvD (inhibited by val, leu)
4. glu + 3-methyl-2-oxobutanoate <=> 2-oxoglutarate + val
   catalysed by: IlvE; branched-chain amino acid aminotransferase; branched chain amino acid transaminase (inhibited by (S)-3-methyl-2-oxopentanoate, 4-methyl-2-oxopentanoate, 3-methyl-2-oxobutanoate)

This is the pathway L-valine biosynthesis

Identifier: VALSYN-PWY
